Fatty acid metabolism in Ruegeria pomeroyi (strain ATCC 700808 / DSM 15171 / DSS-3) (Silicibacter pomeroyi)

Class: Lipid metabolism

Member: 3-methylmercaptopropionyl-CoA ligase, gene dmdB (SPO2045), UniProt Q5LRT0, EC 6.2.1.44
  3-(methylsulfanyl)propanoate + ATP + CoA => 3-(methylsulfanyl)propanoyl-CoA + AMP + diphosphate [RHEA:43052] PMID:24443527
  Cofactors: Mg(2+)
  Regulation: Activated by LiCl and NH(4)Cl. Inhibited by dimethylsulfoniopropionate (DMSP). MMPA concentrations above 2 mM relieve the DMSP inhibition and 80% of activity is regained at an MMPA concentration of 8 mM.
  Function: Involved in the assimilation of dimethylsulphoniopropionate (DMSP), an important compound in the fixation of carbon in marine phytoplankton. Catalyzes the ATP-dependent ligation of methylmercaptopropionate (MMPA) and CoA to yield methylmercaptopropionate-CoA (MMPA-CoA) (PubMed:21562561, PubMed:24443527). It is also active with short-chain-fatty-acid (carboxylic acids up to six carbons in length) (PubMed:21562561, PubMed:24443527).
  Evidence for the pathway: curator inference (PMID:21562561)
